Relations of Homo sapiens DCUN1D4 in Comparative Toxicogenomics Database, through Pathway Commons
Gene-to-gene relations here were derived automatically, often by joining two papers through a shared chemical. They need not mean that one gene acts on the other.

DCUN1D4 has its expression controlled by INS [PMID 28628672]; NOG [PMID 27188386].
DCUN1D4 is affected by (-)-epigallocatechin 3-gallate [PMID 22079256]; 3-isobutyl-1-methyl-7H-xanthine [PMID 28628672]; 4,4'-sulfonyldiphenol [PMID 28628672]; CGP 52608 [PMID 28238834]; FR900359 [PMID 37730182]; Salinomycin [PMID 19682730]; Vincristine [PMID 23649840]; Zinc deficiency [PMID 18593933]; aflatoxin B1 [PMID 27153756]; all-trans-retinoic acid [PMID 33167477]; aristolochic acid A [PMID 33212167]; benzo[a]pyrene diol epoxide I [PMID 26238291]; chromium(6+) [PMID 30690063]; dexamethasone [PMID 28628672]; dicrotophos [PMID 28302478]; dorsomorphin [PMID 27188386]; indometacin [PMID 28628672]; methyl methanesulfonate [PMID 23649840]; methylmercury chloride [PMID 28001369]; panobinostat [PMID 27188386]; paracetamol [PMID 21420995]; phenylmercury acetate [PMID 26272509, 27188386]; picoxystrobin [PMID 33512557]; potassium chromate [PMID 22079256, 22714537]; potassium dichromate [PMID 23718831].
DCUN1D4 is affected by rotenone [PMID 33512557]; temozolomide [PMID 31758290]; trichostatin A [PMID 24935251, 26272509, 27188386]; valproic acid [PMID 17292431, 23179753, 24383497, 24935251, 25064622, 25979313 and 3 more]; vorinostat [PMID 27188386]; zoledronic acid [PMID 20977926].
DCUN1D4 is in a complex with RORA.